Regulatory T Cells in Cancer Treatment Resistance
The Role of Regulatory T Cells in Cancer Treatment Resistance. Anna Dąbrowska, et al. Int J Mol Sci. 2023 Sep;24(18):14114. PMC10531820, F6

PD-1/PD-L1 axis affects Tregs and Teffs through different mechanisms. NOTCH pathway activation and AEP inactivation induce Tregs immunosuppressive activity. Downregulation of AKT, mTOR, ERK2, and upregulation of PTEN mediates the conversion of the naïve CD4+ T cells into Tregs. Moreover, blockade of PD-1/PD-L1 interaction can increase Teffs proliferation and restore their secretory function. AEP, asparaginyl endopeptidase; Akt, cellular homolog of murine thymoma virus Akt8 oncogene; anti-PD-1/PD-L1 Ab, anti-PD-1/PD-L1 antibody; ERK2, extracellular-signal-regulated kinase 2; mTOR, mammalian target of rapamycin; PD-1, programmed cell death; PD-L1, programmed cell death ligand; PTEN, phosphatase and tensin homolog deleted on chromosome 10; Teff, effector T cell; TIL, tumor-infiltrated T cell; Treg, regulatory T cell.

Automatic matches of the figure's words to Homo sapiens gene names (unchecked): CD4, MTOR, PTEN
